MNXR183754: reaction in the MetaNetX namespace

Reaction: 12-ethyl-71-hydroxy-8-propylbacteriochlorophyllide c (MNXM1100434) + S-adenosyl-L-methionine (MNXM1363767) + H2O (WATER) = 12-ethyl-71,71-dihydroxy-8-propylbacteriochlorophyllide c (MNXM1100518) + 5'-deoxyadenosine (MNXM1103313) + L-methionine (MNXM738804)
Not balanced or not checked.
Compounds:
- 12-ethyl-71-hydroxy-8-propylbacteriochlorophyllide c (MNXM1100434; seedM:cpd31799)
- S-adenosyl-L-methionine (MNXM1363767; chebi:59789), C15H23N6O5S, charge 1, SMILES C[S+](CC[C@H]([NH3+])C(=O)[O-])C[C@H]1O[C@@H](N2C=NC3=C2N=CN=C3N)[C@H](O)[C@@H]1O
- H2O (WATER; mnx:WATER), H2O, charge 0, SMILES [H]O[H]
- 12-ethyl-71,71-dihydroxy-8-propylbacteriochlorophyllide c (MNXM1100518; seedM:cpd32524)
- 5'-deoxyadenosine (MNXM1103313; chebi:17319), C10H13N5O3, charge 0, SMILES C[C@H]1O[C@@H](N2C=NC3=C2N=CN=C3N)[C@H](O)[C@@H]1O
- L-methionine (MNXM738804; chebi:57844), C5H11NO2S, charge 0, SMILES CSCC[C@H]([NH3+])C(=O)[O-]

The same reaction in each source database:
- ModelSEED rxn40940: H2O + S-Adenosyl-L-methionine + 12-ethyl-71-hydroxy-8-propylbacteriochlorophyllide c = L-Methionine + H+ + 5'-Deoxyadenosine + 12-ethyl-71,71-dihydroxy-8-propylbacteriochlorophyllide c
